Relations of Homo sapiens WDR73 in Comparative Toxicogenomics Database, through Pathway Commons

WDR73 is affected by N(alpha)-methyl-L-tryptophan [PMID 31054353]; Resveratrol [PMID 23557933]; aflatoxin B1 [PMID 27153756]; atrazine [PMID 22378314]; cadmium atom [PMID 35301059]; carbamazepine [PMID 25979313]; cobalt dichloride [PMID 19320972]; copper(II) sulfate [PMID 19549813]; doxorubicin [PMID 29803840]; ivermectin [PMID 32959892]; silicon dioxide [PMID 25895662]; urethane [PMID 28818685]; valproic acid [PMID 23179753, 25979313, 29154799].